Reaction: H(+) + estrone + NADPH = NADP(+) + 17alpha-estradiol
Mass and charge balanced.
Compounds:
- H(+) (MNXM1; mnx:PROTON), H, charge 1, SMILES [H+]
- estrone (MNXM734122; chebi:17263), C18H22O2, charge 0, SMILES C[C@]12CC[C@@H]3C4=C(C=C(O)C=C4)CC[C@H]3[C@@H]1CCC2=O
- NADPH (MNXM738702; chebi:57783), C21H26N7O17P3, charge -4, SMILES NC(=O)C1=CN([C@@H]2O[C@H](COP(=O)([O-])OP(=O)([O-])OC[C@H]3O[C@@H](N4C=NC5=C4N=CN=C5N)[C@H](OP(=O)([O-])[O-])[C@@H]3O)[C@@H](O)[C@H]2O)C=CC1
- NADP(+) (MNXM5; chebi:58349), C21H25N7O17P3, charge -3, SMILES NC(=O)C1=CC=C[N+]([C@@H]2O[C@H](COP(=O)([O-])OP(=O)([O-])OC[C@H]3O[C@@H](N4C=NC5=C4N=CN=C5N)[C@H](OP(=O)([O-])[O-])[C@@H]3O)[C@@H](O)[C@H]2O)=C1
- 17alpha-estradiol (MNXM732972; chebi:17160), C18H24O2, charge 0, SMILES C[C@]12CC[C@@H]3C4=C(C=C(O)C=C4)CC[C@H]3[C@@H]1CC[C@H]2O

The same reaction in each source database:
- KEGG: Estradiol-17alpha + NADP+ <=> Estrone + NADPH + H+
- Rhea: 17alpha-estradiol + NADP(+) = estrone + NADPH + H(+)
- SABIO-RK: NADP+ + Estradiol-17alpha = H+ + NADPH + Estrone
- ModelSEED: NADP + 17alpha-Estradiol = NADPH + H+ + Estrone

Names: estradiol-17alpha:NADP+ 16-oxidoreductase; Estradiol-17alpha:NADP+ 16-oxidoreductase; 17alpha-estradiol dehydrogenase; 17alpha-hydroxy steroid dehydrogenase; 17alpha-hydroxy steroid oxidoreductase; 17alpha-hydroxysteroid oxidoreductase; 17alpha-hydroxysteroid:NAD(P)+ 17-oxidoreductase; R02349; estradiol 17alpha-dehydrogenase; estradiol 17alpha-oxidoreductase; 3(or 17)alpha-hydroxysteroid dehydrogenase
EC numbers: 1.1.1; 1.1.1.148 (estradiol 17alpha-dehydrogenase); 1.1.1.209 (3(or 17)alpha-hydroxysteroid dehydrogenase)
Source identifiers: KEGG R02349, Rhea 16705, SABIO-RK 2297, ModelSEED rxn01689
MetaNetX MNXR147628
